# SCF(COI1) ubiquitin ligase complex, variant CUL2-RBX1B-ASK6
Organism: Arabidopsis thaliana
Complex Portal accession: CPX-1497
Also called: CRL1 complex; Cullin-RING Ligase 1 complex; Cullin-RING ubiquitin Ligase 1 complex; Cullin-Really Interesting New Gene E3 Ligase 1; Cullin-RING E3 ubiquitin ligase 1; SCF-COI1 ubiquitin-ligase complex
Assembly: Heterotetramer

SCF(COI1) is a member of the SCF (Skp1-Cullin-F-box) E3 ubiquitin ligase family, which catalyse the last step of ubiquitination cascade, promoting transfer of ubiquitin from an E2 enzyme to form a covalent bond with a substrate lysine. It perceives jasmonate signal and degrades Jasmonate ZIM Domain (JAZ) proteins, which repress the transcription factor MYC2 (Q39204) that binds to cis-acting elements of jasmonate response genes.

Properties: CUL2 is rigid and elongated and functions as a scaffold in the complex. ASK6 binds to the N-terminal Cullin repeat region 1 of CUL2 (CR1) and acts as an adapter recruiting the F-box protein COI1 which binds jasmonate and the substrate JAZ proteins. RBX1B binds to the C-terminal cullin-homology domain of CUL2 (CH) and recruits the E2 enzyme. N-terminal tri-helical F-box motif of COI1 binds to ASK6 via its C-terminal horseshoe-shaped solenoid domain formed by 18 tandem leucine-rich repeats (LRR). The top surface of the COI1 LRR domain has three long intra-repeat loops (loop-2, loop-12 and loop-14) that are involved in hormone and polypeptide substrate binding. The short Glu200-Val220 sequence of JAZ family protein TIFY10A (Q9LMA8) functions as the JAZ1 degron. Inositol pentakisphosphate functions as a cofactor of COI1 and potentiates jasmonate perception by the complex.

Gene Ontology: SCF ubiquitin ligase complex (GO:0019005); jasmonic acid mediated signaling pathway (GO:0009867); response to jasmonic acid (GO:0009753)

Components:
- jasmonates (CHEBI:24937), 1 copy
- zinc(2+) (CHEBI:29105), 3 copies
- COI1 (Coronatine-insensitive protein 1, UniProt O04197), 1 copy
- ASK6 (SKP1-like protein 6, UniProt Q1PEF6), 1 copy
- RBX1B (RING-box protein 1b, UniProt Q9M2B0), 1 copy
- CUL2 (Cullin-2, UniProt Q9SRZ0), 1 copy

EC: 2.3.2.27
Evidence: biological system reconstruction evidence based on inference from background scientific knowledge used in manual assertion (ECO:0005547)
References: PMID 21554755, PMID 20927106